MNXR157141: Exchange of ThrAsntyr

Reaction: Threonyl-Asparaginyl-Tyrosine (MNXM744908) [side 1] = Threonyl-Asparaginyl-Tyrosine (MNXM744908) [side 2]
Mass and charge balanced. Transport between compartments.
Compounds:
- Threonyl-Asparaginyl-Tyrosine (MNXM744908; biggM:thrasntyr), C17H24N4O7, charge 0, SMILES C[C@@H](O)[C@@H](N)C(=O)N[C@@H](CC(N)=O)C(=O)N[C@H](CC1=CC=C(O)C=C1)C(=O)O

The same reaction in each source database:
- BiGG EX_thrasntyr_e (Exchange of ThrAsntyr): Threonyl-Asparaginyl-Tyrosine [model boundary] = Threonyl-Asparaginyl-Tyrosine [extracellular]
